Agt
Organism: Mus musculus
Protein name: Angiotensinogen

Receptors in cell-cell communication lists:
Agtr2 (Type-2 angiotensin II receptor): listed by Baccin 2020, Cain 2020, CellChatDB v2, CellTalkDB, ConnectomeDB2025, Ding 2016, LIANA mouse consensus, NicheNet v1, Skelly 2018; AGT signalling; secreted signaling; secreted ligand; curators' verdict: not expressed; PMID 20606419, 17630322, 17138938, 21464395, 2775266, 37540598, 8185599, 8315512, 7850406, 8242249
Mas1 (Proto-oncogene Mas): listed by Baccin 2020, Cain 2020, CellChatDB v2, CellTalkDB, ConnectomeDB2025, Ding 2016, LIANA mouse consensus, NicheNet v1, Skelly 2018; AGT signalling; secreted signaling; KEGG: mmu04080; inferred from the human pair; secreted ligand; curators' verdict: not expressed; PMID 12829792
Agtr1a (Type-1 angiotensin II receptor A): listed by Cain 2020, CellChatDB v2, CellTalkDB, ConnectomeDB2025, Ding 2016, LIANA mouse consensus, NicheNet v1; AGT signalling; secreted signaling; KEGG: mmu04080; PMID 8993843, 10193788, 12006574, 15930094, 17138938, 21464395, 2775266, 10993080, 37540598
Lrp2 (Low-density lipoprotein receptor-related protein 2): listed by Baccin 2020, Cain 2020, CellTalkDB, ConnectomeDB2025, LIANA mouse consensus, NicheNet v1, Skelly 2018; inferred from the human pair; secreted ligand; curators' verdict: not expressed; PMID 20966072, 15467006
Agtr1b (Type-1 angiotensin II receptor B): listed by Baccin 2020, CellChatDB v2, CellTalkDB; AGT signalling; secreted signaling; KEGG: mmu04080; secreted ligand; curators' verdict: not expressed; PMID 8993843, 10993080, 15930094, 21464395, 10193788, 12006574
Adra2a (Alpha-2A adrenergic receptor): listed by LIANA mouse consensus, NicheNet v1; predicted
Grm7 (Metabotropic glutamate receptor 7): listed by LIANA mouse consensus, NicheNet v1; predicted
Mtnr1a (Melatonin receptor type 1A): listed by LIANA mouse consensus, NicheNet v1; predicted
AFTR1: listed by Yuzwa 2016
Ackr3 (Atypical chemokine receptor 3): listed by NicheNet v1; predicted
Adora1 (Adenosine receptor A1): listed by NicheNet v1; predicted
Adora3 (Adenosine receptor A3): listed by NicheNet v1; predicted
Adra1a (Alpha-1A adrenergic receptor): listed by NicheNet v1; predicted
Adra1b (Alpha-1B adrenergic receptor): listed by NicheNet v1; predicted
Adra1d (Alpha-1D adrenergic receptor): listed by NicheNet v1; predicted
Adra2b (Alpha-2B adrenergic receptor): listed by NicheNet v1; predicted
Adra2c (Alpha-2C adrenergic receptor): listed by NicheNet v1; predicted
Anpep (Aminopeptidase N): listed by NicheNet v1; predicted
Aplnr (Apelin receptor): listed by NicheNet v1; predicted
Atp6ap2 (Renin receptor): listed by NicheNet v1; predicted
Avpr1a (Vasopressin V1a receptor): listed by NicheNet v1; predicted
Avpr1b (Vasopressin V1b receptor): listed by NicheNet v1; predicted
Bdkrb1 (B1 bradykinin receptor): listed by NicheNet v1; predicted
Bdkrb2 (B2 bradykinin receptor): listed by NicheNet v1; predicted
C3ar1 (C3a anaphylatoxin chemotactic receptor): listed by NicheNet v1; predicted
C5ar1 (C5a anaphylatoxin chemotactic receptor 1): listed by NicheNet v1; predicted
Casr (Extracellular calcium-sensing receptor): listed by NicheNet v1; predicted
Cckar (Cholecystokinin receptor type A): listed by NicheNet v1; predicted
Cckbr (Gastrin/cholecystokinin type B receptor): listed by NicheNet v1; predicted
Ccr1 (C-C chemokine receptor type 1): listed by NicheNet v1; predicted
Ccr10 (C-C chemokine receptor type 10): listed by NicheNet v1; predicted
Ccr2 (C-C chemokine receptor type 2): listed by NicheNet v1; predicted
Ccr3 (Probable C-C chemokine receptor type 3): listed by NicheNet v1; predicted
Ccr4 (C-C chemokine receptor type 4): listed by NicheNet v1; predicted
Ccr5 (C-C chemokine receptor type 5): listed by NicheNet v1; predicted
Ccr6 (C-C chemokine receptor type 6): listed by NicheNet v1; predicted
Ccr7 (C-C chemokine receptor type 7): listed by NicheNet v1; predicted
Ccr8 (C-C chemokine receptor type 8): listed by NicheNet v1; predicted
Ccr9 (C-C chemokine receptor type 9): listed by NicheNet v1; predicted
Chrm1 (Muscarinic acetylcholine receptor M1): listed by NicheNet v1; predicted
Chrm2 (Muscarinic acetylcholine receptor M2): listed by NicheNet v1; predicted
Chrm3 (Muscarinic acetylcholine receptor M3): listed by NicheNet v1; predicted
Chrm4 (Muscarinic acetylcholine receptor M4): listed by NicheNet v1; predicted
Chrm5 (Muscarinic acetylcholine receptor M5): listed by NicheNet v1; predicted
Cnr1 (Cannabinoid receptor 1): listed by NicheNet v1; predicted
Cnr2 (Cannabinoid receptor 2): listed by NicheNet v1; predicted
Cxcr1 (C-X-C chemokine receptor type 1): listed by NicheNet v1; predicted
Cxcr2 (C-X-C chemokine receptor type 2): listed by NicheNet v1; predicted
Cxcr3 (C-X-C chemokine receptor type 3): listed by NicheNet v1; predicted
Cxcr4 (C-X-C chemokine receptor type 4): listed by NicheNet v1; predicted
Cxcr5 (C-X-C chemokine receptor type 5): listed by NicheNet v1; predicted
Cxcr6 (C-X-C chemokine receptor type 6): listed by NicheNet v1; predicted
Cysltr1 (Cysteinyl leukotriene receptor 1): listed by NicheNet v1; predicted
Cysltr2 (Cysteinyl leukotriene receptor 2): listed by NicheNet v1; predicted
Drd2 (Dopamine receptor D2): listed by NicheNet v1; predicted
Drd3 (Dopamine receptor D3): listed by NicheNet v1; predicted
Drd4 (Dopamine receptor D4): listed by NicheNet v1; predicted
Ednra (Endothelin-1 receptor): listed by NicheNet v1; predicted
Ednrb (Endothelin receptor type B): listed by NicheNet v1; predicted
Enpep (Glutamyl aminopeptidase): listed by LIANA mouse consensus
F2r (Proteinase-activated receptor 1): listed by NicheNet v1; predicted
F2rl1 (Proteinase-activated receptor 2): listed by NicheNet v1; predicted
F2rl2 (Proteinase-activated receptor 3): listed by NicheNet v1; predicted
F2rl3 (Proteinase-activated receptor 4): listed by NicheNet v1; predicted
Ffar1 (Free fatty acid receptor 1): listed by NicheNet v1; predicted
Ffar2 (Free fatty acid receptor 2): listed by NicheNet v1; predicted
Ffar3 (Free fatty acid receptor 3): listed by NicheNet v1; predicted
Fpr1 (N-formyl peptide receptor 1): listed by NicheNet v1; predicted
Fpr2 (Formyl peptide receptor 2): listed by NicheNet v1; predicted
Gabbr1 (Gamma-aminobutyric acid type B receptor subunit 1): listed by NicheNet v1; predicted
Gabbr2 (Gamma-aminobutyric acid type B receptor subunit 2): listed by NicheNet v1; predicted
Galr1 (Galanin receptor type 1): listed by NicheNet v1; predicted
Galr2 (Galanin receptor type 2): listed by NicheNet v1; predicted
Galr3 (Galanin receptor type 3): listed by NicheNet v1; predicted
Gcgr (Glucagon receptor): listed by NicheNet v1; predicted
Ghsr (Growth hormone secretagogue receptor type 1): listed by NicheNet v1; predicted
Gnrhr (Gonadotropin-releasing hormone receptor): listed by NicheNet v1; predicted
Gper1 (G protein-coupled estrogen receptor 1): listed by NicheNet v1; predicted
Gpr132 (Probable G protein-coupled receptor 132): listed by NicheNet v1; predicted
Gpr17 (Uracil nucleotide/cysteinyl leukotriene receptor): listed by NicheNet v1; predicted
Gpr18 (N-arachidonyl glycine receptor): listed by NicheNet v1; predicted
Gpr4 (G protein-coupled receptor 4): listed by NicheNet v1; predicted
Gpr55 (G protein-coupled receptor 55): listed by NicheNet v1; predicted
Gpr65 (G protein-coupled receptor 65): listed by NicheNet v1; predicted
Gpr68 (G protein-coupled receptor 68): listed by NicheNet v1; predicted
Gprc6a (G protein-coupled receptor family C group 6 member A): listed by NicheNet v1; predicted
Grm1 (Metabotropic glutamate receptor 1): listed by NicheNet v1; predicted
Grm2 (Metabotropic glutamate receptor 2): listed by NicheNet v1; predicted
Grm3 (Metabotropic glutamate receptor 3): listed by NicheNet v1; predicted
Grm4 (Metabotropic glutamate receptor 4): listed by NicheNet v1; predicted
Grm5 (Metabotropic glutamate receptor 5): listed by NicheNet v1; predicted
Grm6 (Metabotropic glutamate receptor 6): listed by NicheNet v1; predicted
Grm8 (Metabotropic glutamate receptor 8): listed by NicheNet v1; predicted
Grpr (Gastrin-releasing peptide receptor): listed by NicheNet v1; predicted
Hcar1 (Hydroxycarboxylic acid receptor 1): listed by NicheNet v1; predicted
Hcar2 (Hydroxycarboxylic acid receptor 2): listed by NicheNet v1; predicted
Hcrtr1 (Orexin/Hypocretin receptor type 1): listed by NicheNet v1; predicted
Hcrtr2 (Orexin receptor type 2): listed by NicheNet v1; predicted
Hrh1 (Histamine H1 receptor): listed by NicheNet v1; predicted
Hrh3 (Histamine H3 receptor): listed by NicheNet v1; predicted
Hrh4 (Histamine H4 receptor): listed by NicheNet v1; predicted
Htr1a (5-hydroxytryptamine receptor 1A): listed by NicheNet v1; predicted
Htr1b (5-hydroxytryptamine receptor 1B): listed by NicheNet v1; predicted
Htr1d (5-hydroxytryptamine receptor 1D): listed by NicheNet v1; predicted
Htr1f (5-hydroxytryptamine receptor 1F): listed by NicheNet v1; predicted
Htr2a (5-hydroxytryptamine receptor 2A): listed by NicheNet v1; predicted
Htr2b (5-hydroxytryptamine receptor 2B): listed by NicheNet v1; predicted
Htr2c (5-hydroxytryptamine receptor 2C): listed by NicheNet v1; predicted
Htr5a (5-hydroxytryptamine receptor 5A): listed by NicheNet v1; predicted
Kiss1r (KiSS-1 receptor): listed by NicheNet v1; predicted
Lpar1 (Lysophosphatidic acid receptor 1): listed by NicheNet v1; predicted
Lpar2 (Lysophosphatidic acid receptor 2): listed by NicheNet v1; predicted
Lpar3 (Lysophosphatidic acid receptor 3): listed by NicheNet v1; predicted
Lpar4 (Lysophosphatidic acid receptor 4): listed by NicheNet v1; predicted
Lpar5 (Lysophosphatidic acid receptor 5): listed by NicheNet v1; predicted
Lpar6 (Lysophosphatidic acid receptor 6): listed by NicheNet v1; predicted
Ltb4r1: listed by NicheNet v1; predicted
Ltb4r2 (Leukotriene B4 receptor 2): listed by NicheNet v1; predicted
Mchr1 (Melanin-concentrating hormone receptor 1): listed by NicheNet v1; predicted
Mtnr1b (Melatonin receptor type 1B): listed by NicheNet v1; predicted
Nmbr (Neuromedin-B receptor): listed by NicheNet v1; predicted
Nmur1 (Neuromedin-U receptor 1): listed by NicheNet v1; predicted
Nmur2 (Neuromedin-U receptor 2): listed by NicheNet v1; predicted
Npbwr1 (Neuropeptides B/W receptor type 1): listed by NicheNet v1; predicted
Npffr1: listed by NicheNet v1; predicted
Npffr2 (Neuropeptide FF receptor 2): listed by NicheNet v1; predicted
Npsr1 (Neuropeptide S receptor): listed by NicheNet v1; predicted
Npy1r (Neuropeptide Y receptor type 1): listed by NicheNet v1; predicted
Npy2r (Neuropeptide Y receptor type 2): listed by NicheNet v1; predicted
Npy4r (Neuropeptide Y receptor type 4): listed by NicheNet v1; predicted
Npy5r (Neuropeptide Y receptor type 5): listed by NicheNet v1; predicted
Ntsr1 (Neurotensin receptor type 1): listed by NicheNet v1; predicted
Ntsr2 (Neurotensin receptor type 2): listed by NicheNet v1; predicted
Opn4 (Melanopsin): listed by NicheNet v1; predicted
Oprd1 (Delta-type opioid receptor): listed by NicheNet v1; predicted
Oprk1 (Kappa-type opioid receptor): listed by NicheNet v1; predicted
Oprl1 (Nociceptin receptor): listed by NicheNet v1; predicted
Oprm1 (Mu-type opioid receptor): listed by NicheNet v1; predicted
Oxgr1 (2-oxoglutarate receptor 1): listed by NicheNet v1; predicted
Oxtr (Oxytocin receptor): listed by NicheNet v1; predicted
P2ry1 (P2Y purinoceptor 1): listed by NicheNet v1; predicted
P2ry10 (Putative P2Y purinoceptor 10): listed by NicheNet v1; predicted
P2ry12 (P2Y purinoceptor 12): listed by NicheNet v1; predicted
P2ry13 (P2Y purinoceptor 13): listed by NicheNet v1; predicted
P2ry14 (P2Y purinoceptor 14): listed by NicheNet v1; predicted
P2ry2 (P2Y purinoceptor 2): listed by NicheNet v1; predicted
P2ry4 (P2Y purinoceptor 4): listed by NicheNet v1; predicted
P2ry6 (P2Y purinoceptor 6): listed by NicheNet v1; predicted
Prcp (Lysosomal Pro-X carboxypeptidase): listed by Ding 2016
Prokr1 (Prokineticin receptor 1): listed by NicheNet v1; predicted
Prokr2 (Prokineticin receptor 2): listed by NicheNet v1; predicted
Ptafr (Platelet-activating factor receptor): listed by NicheNet v1; predicted
Ptgdr2 (Prostaglandin D2 receptor 2): listed by NicheNet v1; predicted
Ptger1 (Prostaglandin E2 receptor EP1 subtype): listed by NicheNet v1; predicted
Ptger3 (Prostaglandin E2 receptor EP3 subtype): listed by NicheNet v1; predicted
Ptgfr (Prostaglandin F2-alpha receptor): listed by NicheNet v1; predicted
Qrfpr (Pyroglutamylated RF-amide peptide receptor): listed by NicheNet v1; predicted
Rxfp3 (Relaxin-3 receptor 1): listed by NicheNet v1; predicted
Rxfp4 (Relaxin-3 receptor 2): listed by NicheNet v1; predicted
S1pr1 (Sphingosine 1-phosphate receptor 1): listed by NicheNet v1; predicted
S1pr2 (Sphingosine 1-phosphate receptor 2): listed by NicheNet v1; predicted
S1pr3 (Sphingosine 1-phosphate receptor 3): listed by NicheNet v1; predicted
S1pr4 (Sphingosine 1-phosphate receptor 4): listed by NicheNet v1; predicted
S1pr5 (Sphingosine 1-phosphate receptor 5): listed by NicheNet v1; predicted
Sstr1 (Somatostatin receptor type 1): listed by NicheNet v1; predicted
Sstr2 (Somatostatin receptor type 2): listed by NicheNet v1; predicted
Sstr3 (Somatostatin receptor type 3): listed by NicheNet v1; predicted
Sstr4 (Somatostatin receptor type 4): listed by NicheNet v1; predicted
Sstr5 (Somatostatin receptor type 5): listed by NicheNet v1; predicted
Sucnr1 (Succinate receptor 1): listed by NicheNet v1; predicted
Tacr1 (Substance-P receptor): listed by NicheNet v1; predicted
Tacr2 (Substance-K receptor): listed by NicheNet v1; predicted
Tacr3 (Neuromedin-K receptor): listed by NicheNet v1; predicted
Tas2r108: listed by NicheNet v1; predicted
Tas2r114 (Taste receptor type 2 member 114): listed by NicheNet v1; predicted
Tas2r118: listed by NicheNet v1; predicted
Tas2r119 (Taste receptor type 2 member 119): listed by NicheNet v1; predicted
Tas2r120 (Taste receptor type 2 member 120): listed by NicheNet v1; predicted
Tas2r121: listed by NicheNet v1; predicted
Tas2r126: listed by NicheNet v1; predicted
Tas2r130: listed by NicheNet v1; predicted
Tas2r135 (Taste receptor type 2 member 135): listed by NicheNet v1; predicted
Tas2r136 (Taste receptor type 2 member 136): listed by NicheNet v1; predicted
Tas2r137: listed by NicheNet v1; predicted
Tas2r138: listed by NicheNet v1; predicted
Tas2r139: listed by NicheNet v1; predicted
Tas2r140 (Taste receptor type 2 member 140): listed by NicheNet v1; predicted
Tas2r144: listed by NicheNet v1; predicted
Tbxa2r (Thromboxane A2 receptor): listed by NicheNet v1; predicted
Trhr (Thyrotropin-releasing hormone receptor): listed by NicheNet v1; predicted
Uts2r (Urotensin-2 receptor): listed by NicheNet v1; predicted
Xcr1 (Chemokine XC receptor 1): listed by NicheNet v1; predicted